Pathway: 3-deoxy-D-manno-octulosonate biosynthesis
Organism: Xylella fastidiosa (strain 9a5c)

Class: Carbohydrate biosynthesis

Sub-pathway: 3-deoxy-D-manno-octulosonate from D-ribulose 5-phosphate
Step 2 of 3: 2-dehydro-3-deoxyphosphooctonate aldolase, gene kdsA (XF_1289), UniProt Q9PDU0, EC 2.5.1.55
  D-arabinose 5-phosphate + phosphoenolpyruvate + H2O = 3-deoxy-alpha-D-manno-2-octulosonate-8-phosphate + phosphate [RHEA:14053]
  Location: Cytoplasm
  Evidence for the pathway: by sequence model
